Receptor: CCR7
Organism: Homo sapiens
Protein name: C-C chemokine receptor type 7

Ligands in cell-cell communication lists:
1. CCL19 (C-C motif chemokine 19): listed by Baccin 2019 (via LIANA), CellCall (via LIANA), CellChatDB (via LIANA), CellChatDB v2, CellPhoneDB (via LIANA), CellPhoneDB v5, CellTalkDB, Cellinker (via LIANA), ConnectomeDB2025, Guide to Pharmacology (via LIANA), HPMR (via LIANA), ICELLNET (via LIANA), ICELLNET v2, Kirouac 2010 (via LIANA), LIANA consensus, LRdb, NicheNet v1, NicheNet v2, OmniPath ligrecextra, Pavlicev 2017, Qiao 2014, Ramilowski 2015, connectomeDB2020, iTALK; CCL signalling; secreted signaling; KEGG: hsa04060; Signaling by Chemokines; ligand-receptor; Chemokine: CC; secreted ligand; literature supported; stimulation; cytokine; PMID 24218476, 22633458, 11342595, 9153236, 9507024, 10699158, 10512740, 19497875, 16904643, 15546958
2. CCL21 (C-C motif chemokine 21): listed by Baccin 2019 (via LIANA), CellCall (via LIANA), CellChatDB (via LIANA), CellChatDB v2, CellPhoneDB (via LIANA), CellPhoneDB v5, CellTalkDB, Cellinker (via LIANA), ConnectomeDB2025, Guide to Pharmacology (via LIANA), ICELLNET (via LIANA), ICELLNET v2, Kirouac 2010 (via LIANA), LIANA consensus, LRdb, NicheNet v1, NicheNet v2, OmniPath ligrecextra, Pavlicev 2017, Qiao 2014, Ramilowski 2015, connectomeDB2020, iTALK; CCL signalling; secreted signaling; KEGG: hsa04060; Signaling by Chemokines; ligand-receptor; Chemokine: CC; secreted ligand; literature supported; stimulation; cytokine; PMID 24218476, 22633458, 10699158, 11970971, 9507024, 9585422, 22221265, 10488147, 16713569
3. CCL22 (C-C motif chemokine 22): listed by NicheNet v1, NicheNet v2; predicted
4. ADRB2 (Beta-2 adrenergic receptor): listed by Cellinker (via LIANA)
5. AGT (Angiotensinogen): listed by NicheNet v1; predicted
6. ANXA1 (Annexin A1): listed by NicheNet v1; predicted
7. APLN (Apelin): listed by NicheNet v1; predicted
8. APP (Amyloid-beta precursor protein): listed by NicheNet v1; predicted
9. C3 (Complement C3): listed by NicheNet v1; predicted
10. C5 (Complement C5): listed by NicheNet v1; predicted
11. CCL19 (MIP-3beta / Exodus-3): listed by Kirouac 2010
12. CCL20 (C-C motif chemokine 20): listed by NicheNet v1; predicted
13. CCL21 (6CKine): listed by Kirouac 2010
14. CCL25 (C-C motif chemokine 25): listed by NicheNet v1; predicted
15. CCL27 (C-C motif chemokine 27): listed by NicheNet v1; predicted
16. CCL28 (C-C motif chemokine 28): listed by NicheNet v1; predicted
17. CCL5 (C-C motif chemokine 5): listed by NicheNet v1; predicted
18. CORT (Cortistatin): listed by NicheNet v1; predicted
19. CXCL10 (C-X-C motif chemokine 10): listed by NicheNet v1; predicted
20. CXCL11 (C-X-C motif chemokine 11): listed by NicheNet v1; predicted
21. CXCL12 (Stromal cell-derived factor 1): listed by NicheNet v1; predicted
22. CXCL13 (C-X-C motif chemokine 13): listed by NicheNet v1; predicted
23. CXCL16 (C-X-C motif chemokine 16): listed by NicheNet v1; predicted
24. CXCL2 (C-X-C motif chemokine 2): listed by NicheNet v1; predicted
25. CXCL3 (C-X-C motif chemokine 3): listed by NicheNet v1; predicted
26. CXCL5 (C-X-C motif chemokine 5): listed by NicheNet v1; predicted
27. CXCL6 (C-X-C motif chemokine 6): listed by NicheNet v1; predicted
28. CXCL9 (C-X-C motif chemokine 9): listed by NicheNet v1; predicted
29. CXCR4 (C-X-C chemokine receptor type 4): listed by Cellinker (via LIANA)
30. GAL (Galanin peptides): listed by NicheNet v1; predicted
31. HEBP1 (Heme-binding protein 1): listed by NicheNet v1; predicted
32. INSL5 (Insulin-like peptide INSL5): listed by NicheNet v1; predicted
33. KNG1 (Kininogen-1): listed by NicheNet v1; predicted
34. NMS (Neuromedin-S): listed by NicheNet v1; predicted
35. NMU (Neuromedin-U): listed by NicheNet v1; predicted
36. NPB (Neuropeptide B): listed by NicheNet v1; predicted
37. NPW (Neuropeptide W): listed by NicheNet v1; predicted
38. NPY (Pro-neuropeptide Y): listed by NicheNet v1; predicted
39. PDYN (Proenkephalin-B): listed by NicheNet v1; predicted
40. PENK (Proenkephalin-A): listed by NicheNet v1; predicted
41. PF4 (Platelet factor 4): listed by NicheNet v1; predicted
42. PMCH (Pro-MCH): listed by NicheNet v1; predicted
43. PNOC (Prepronociceptin): listed by NicheNet v1; predicted
44. POMC (Pro-opiomelanocortin): listed by NicheNet v1; predicted
45. PPBP (Platelet basic protein): listed by NicheNet v1; predicted
46. PPY (Pancreatic polypeptide prohormone): listed by NicheNet v1; predicted
47. PYY (Peptide YY): listed by NicheNet v1; predicted
48. RLN3 (Relaxin-3): listed by NicheNet v1; predicted
49. SAA1 (Serum amyloid A-1 protein): listed by NicheNet v1; predicted
50. SST (Somatostatin): listed by NicheNet v1; predicted